6-O-methylnorlaudanosoline 5'-O-methyltransferase
Rhea reaction RHEA:11892

Enzyme classification: EC 2.1.1.121, 6-O-methylnorlaudanosoline 5'-O-methyltransferase
Equation: 6-O-methylnorlaudanosoline + S-adenosyl-L-methionine = nororientaline + S-adenosyl-L-homocysteine + H(+)
Left side:
- 6-O-methylnorlaudanosoline [6-O-methylnorlaudanosolinium]: CHEBI:57578; formula C17H20NO4, charge 1; SMILES COc1cc2c(cc1O)C(Cc1ccc(O)c(O)c1)[NH2+]CC2
- S-adenosyl-L-methionine [S-adenosyl-L-methionine zwitterion]: CHEBI:59789; formula C15H23N6O5S, charge 1; SMILES C[S+](CC[C@H]([NH3+])C(=O)[O-])C[C@H]1O[C@@H](n2cnc3c(N)ncnc32)[C@H](O)[C@@H]1O
Right side:
- nororientaline [nororientalinium(1+)]: CHEBI:57996; formula C18H22NO4, charge 1; SMILES COc1cc(CC2[NH2+]CCc3cc(OC)c(O)cc32)ccc1O
- S-adenosyl-L-homocysteine [S-adenosyl-L-homocysteine zwitterion]: CHEBI:57856; formula C14H20N6O5S, charge 0; SMILES Nc1ncnc2c1ncn2[C@@H]1O[C@H](CSCC[C@H]([NH3+])C(=O)[O-])[C@@H](O)[C@H]1O
- H(+) [hydron]: CHEBI:15378; formula H, charge 1; SMILES [H+]
Reaction SMILES (left to right): COC1=CC2=C(C=C1O)C(CC1=CC(O)=C(O)C=C1)[NH2+]CC2.C[S+](CC[C@H]([NH3+])C(=O)[O-])C[C@H]1O[C@@H](N2C=NC3=C2N=CN=C3N)[C@H](O)[C@@H]1O>>COC1=C(O)C=CC(CC2[NH2+]CCC3=CC(OC)=C(O)C=C32)=C1.NC1=NC=NC2=C1N=CN2[C@@H]1O[C@H](CSCC[C@H]([NH3+])C(=O)[O-])[C@@H](O)[C@H]1O.[H+]
Status: approved, chemically balanced.
Gene Ontology function: GO:0030781 6-O-methylnorlaudanosoline 5'-O-methyltransferase activity
Cross-references: MetaCyc 2.1.1.121-RXN; KEGG R04714

Literature: PMID:17405051
